Target: UBE2J1
Organism: Homo sapiens
Identifier: Q9Y385
Protein name: Ubiquitin-conjugating enzyme E2 J1

Regulation collected from pathway and interaction resources:
BIRC2 (Baculoviral IAP repeat-containing protein 2) inhibits UBE2J1 [BioGRID, HINT, HPRD, Lit-BM-17, SIGNOR, SPIKE; PMID 28321712, 15861135, 19690564]
MAPKAPK2 (MAP kinase-activated protein kinase 2) inhibits UBE2J1 [REACH, RLIMS-P, SIGNOR, Sparser, iPTMnet; PMID 24020373, 26119506]
RPS27A+UBA1 complex activates UBE2J1 [SIGNOR; PMID 34199813]
RPS27A+UBA6 complex activates UBE2J1 [SIGNOR; PMID 34199813]
UBA1+UBA52 complex activates UBE2J1 [SIGNOR; PMID 34199813]
UBA1+UBB complex activates UBE2J1 [SIGNOR; PMID 34199813]
UBA1+UBC complex activates UBE2J1 [SIGNOR; PMID 34199813]
UBA52+UBA6 complex activates UBE2J1 [SIGNOR; PMID 34199813]
UBA6+UBB complex activates UBE2J1 [SIGNOR; PMID 34199813]
UBA6+UBC complex activates UBE2J1 [SIGNOR; PMID 34199813]
FOXP3 (Forkhead box protein P3) regulates transcription of UBE2J1 [HTRIdb; PMID 20554955]
Phosphorylation at Ser184 by MAPKAPK2 [REACH, RLIMS-P, SIGNOR, Sparser; PMID 24020373, 26119506]
Binding partners, no direction known: SYVN1 [HINT, IntAct, Lit-BM-17, SPIKE; PMID 22119785, 28827405, 19690564]; UBA1 [HINT, Lit-BM-17, SPIKE; PMID 17597759, 31518855, 19549727]

Intercellular roles and location: intracellular, transmembrane, transmembrane predicted
SIGNOR pathways: Thyroid Hormone Metabolism